Pathway: riboflavin biosynthesis
Organism: Salmonella typhi

Class: Cofactor biosynthesis

Sub-pathway: 2-hydroxy-3-oxobutyl phosphate from D-ribulose 5-phosphate
Step 1 of 1: 3,4-dihydroxy-2-butanone 4-phosphate synthase, gene ribB (STY3373), UniProt P66033, EC 4.1.99.12
  D-ribulose 5-phosphate = (2S)-2-hydroxy-3-oxobutyl phosphate + formate + H(+) [RHEA:18457]
  Cofactors: Mg(2+), Mn(2+)
  Function: Catalyzes the conversion of D-ribulose 5-phosphate to formate and 3,4-dihydroxy-2-butanone 4-phosphate.
  Evidence for the pathway: by sequence model

Sub-pathway: 5-amino-6-(D-ribitylamino)uracil from GTP
Step 1 of 4: GTP cyclohydrolase-2, gene ribA (STY1340), UniProt P66031, EC 3.5.4.25
  GTP + 4 H2O = 2,5-diamino-6-hydroxy-4-(5-phosphoribosylamino)-pyrimidine + formate + 2 phosphate + 3 H(+) [RHEA:23704]
  Cofactors: Zn(2+)
  Evidence for the pathway: by sequence model

Sub-pathway: riboflavin from 2-hydroxy-3-oxobutyl phosphate and 5-amino-6-(D-ribitylamino)uracil
Step 1 of 2: 6,7-dimethyl-8-ribityllumazine synthase, gene ribH (STY0456), UniProt P66039, EC 2.5.1.78
  (2S)-2-hydroxy-3-oxobutyl phosphate + 5-amino-6-(D-ribitylamino)uracil = 6,7-dimethyl-8-(1-D-ribityl)lumazine + phosphate + 2 H2O + H(+) [RHEA:26152]
  Function: Catalyzes the formation of 6,7-dimethyl-8-ribityllumazine by condensation of 5-amino-6-(D-ribitylamino)uracil with 3,4-dihydroxy-2-butanone 4-phosphate. This is the penultimate step in the biosynthesis of riboflavin.
  Evidence for the pathway: by sequence model
